Pathway: protein lipoylation via endogenous pathway
Organism: Ehrlichia canis (strain Jake)

Class: Protein modification

Sub-pathway: protein N(6)-(lipoyl)lysine from octanoyl-[acyl-carrier-protein]
Step 1 of 2: Octanoyltransferase, gene lipB (Ecaj_0640), UniProt Q3YRI1, EC 2.3.1.181
  octanoyl-[ACP] + L-lysyl-[protein] = N(6)-octanoyl-L-lysyl-[protein] + holo-[ACP] + H(+) [RHEA:17665]
  Location: Cytoplasm
  Function: Catalyzes the transfer of endogenously produced octanoic acid from octanoyl-acyl-carrier-protein onto the lipoyl domains of lipoate-dependent enzymes. Lipoyl-ACP can also act as a substrate although octanoyl-ACP is likely to be the physiological substrate.
  Evidence for the pathway: by sequence model
Step 2 of 2: Lipoyl synthase, gene lipA (Ecaj_0537), UniProt Q3YRT2, EC 2.8.1.8
  [[Fe-S] cluster scaffold protein carrying a second [4Fe-4S](2+) cluster] + N(6)-octanoyl-L-lysyl-[protein] + 2 oxidized [2Fe-2S]-[ferredoxin] + 2 S-adenosyl-L-methionine + 4 H(+) = [[Fe-S] cluster scaffold protein] + N(6)-[(R)-dihydrolipoyl]-L-lysyl-[protein] + 4 Fe(3+) + 2 hydrogen sulfide + 2 5'-deoxyadenosine + 2 L-methionine + 2 reduced [2Fe-2S]-[ferredoxin] [RHEA:16585]
  Cofactors: [4Fe-4S] cluster
  Location: Cytoplasm
  Function: Catalyzes the radical-mediated insertion of two sulfur atoms into the C-6 and C-8 positions of the octanoyl moiety bound to the lipoyl domains of lipoate-dependent enzymes, thereby converting the octanoylated domains into lipoylated derivatives.
  Evidence for the pathway: by sequence model
